# TNF
Organism: Homo sapiens
Source: Raredon 2019

Ligand -> receptor pairs (+ joins subunits):
TNFSF10 -> TNFRSF10B
TNF -> TNFRSF1A
TNF -> TNFRSF1B
TNF -> TNFRSF21
TNFSF12 -> TNFRSF12A

Ligand-side genes: TNF (Tumor necrosis factor); TNFSF10 (Tumor necrosis factor ligand superfamily member 10); TNFSF12 (Tumor necrosis factor ligand superfamily member 12)
Receptor genes: TNFRSF10B (Tumor necrosis factor receptor superfamily member 10B); TNFRSF12A (Tumor necrosis factor receptor superfamily member 12A); TNFRSF1A (Tumor necrosis factor receptor superfamily member 1A); TNFRSF1B (Tumor necrosis factor receptor superfamily member 1B); TNFRSF21 (Tumor necrosis factor receptor superfamily member 21)